Organism: Mus musculus

Receptors in cell-cell communication lists:
- Negr1 (Neuronal growth regulator 1): listed by LIANA mouse consensus
- Tarm1 (T-cell-interacting, activating receptor on myeloid cells protein 1): listed by LIANA mouse consensus

Ligand: Btn1a1
Protein name: Butyrophilin subfamily 1 member A1